Curated chemical-gene interactions, Comparative Toxicogenomics Database (part 3 of 3)
Organism: Mus musculus

- [monoethyl phthalate co-treated with mono-(2-ethylhexyl)phthalate co-treated with monobutyl phthalate co-treated with monoisononylphthalate co-treated with the compound co-treated with mono-benzyl phthalate] affects the expression of RAN mRNA (PMID 39752319)
- [monoethyl phthalate co-treated with mono-(2-ethylhexyl)phthalate co-treated with monobutyl phthalate co-treated with monoisononylphthalate co-treated with the compound co-treated with mono-benzyl phthalate] affects the expression of RASL11A mRNA (PMID 39752319)
- [monoethyl phthalate co-treated with mono-(2-ethylhexyl)phthalate co-treated with monobutyl phthalate co-treated with monoisononylphthalate co-treated with the compound co-treated with mono-benzyl phthalate] affects the expression of RBM3 mRNA (PMID 39752319)
- [monoethyl phthalate co-treated with mono-(2-ethylhexyl)phthalate co-treated with monobutyl phthalate co-treated with monoisononylphthalate co-treated with the compound co-treated with mono-benzyl phthalate] affects the expression of RCN3 mRNA (PMID 39752319)
- [monoethyl phthalate co-treated with mono-(2-ethylhexyl)phthalate co-treated with monobutyl phthalate co-treated with monoisononylphthalate co-treated with the compound co-treated with mono-benzyl phthalate] affects the expression of RGCC mRNA (PMID 39752319)
- [monoethyl phthalate co-treated with mono-(2-ethylhexyl)phthalate co-treated with monobutyl phthalate co-treated with monoisononylphthalate co-treated with the compound co-treated with mono-benzyl phthalate] affects the expression of RGS2 mRNA (PMID 39752319)
- [monoethyl phthalate co-treated with mono-(2-ethylhexyl)phthalate co-treated with monobutyl phthalate co-treated with monoisononylphthalate co-treated with the compound co-treated with mono-benzyl phthalate] affects the expression of RND2 mRNA (PMID 39752319)
- [monoethyl phthalate co-treated with mono-(2-ethylhexyl)phthalate co-treated with monobutyl phthalate co-treated with monoisononylphthalate co-treated with the compound co-treated with mono-benzyl phthalate] affects the expression of ROBO1 mRNA (PMID 39752319)
- [monoethyl phthalate co-treated with mono-(2-ethylhexyl)phthalate co-treated with monobutyl phthalate co-treated with monoisononylphthalate co-treated with the compound co-treated with mono-benzyl phthalate] affects the expression of ROBO2 mRNA (PMID 39752319)
- [monoethyl phthalate co-treated with mono-(2-ethylhexyl)phthalate co-treated with monobutyl phthalate co-treated with monoisononylphthalate co-treated with the compound co-treated with mono-benzyl phthalate] affects the expression of RPL18A mRNA (PMID 39752319)
- [monoethyl phthalate co-treated with mono-(2-ethylhexyl)phthalate co-treated with monobutyl phthalate co-treated with monoisononylphthalate co-treated with the compound co-treated with mono-benzyl phthalate] affects the expression of RPL23A mRNA (PMID 39752319)
- [monoethyl phthalate co-treated with mono-(2-ethylhexyl)phthalate co-treated with monobutyl phthalate co-treated with monoisononylphthalate co-treated with the compound co-treated with mono-benzyl phthalate] affects the expression of RPL7 mRNA (PMID 39752319)
- [monoethyl phthalate co-treated with mono-(2-ethylhexyl)phthalate co-treated with monobutyl phthalate co-treated with monoisononylphthalate co-treated with the compound co-treated with mono-benzyl phthalate] affects the expression of RPLP0 mRNA (PMID 39752319)
- [monoethyl phthalate co-treated with mono-(2-ethylhexyl)phthalate co-treated with monobutyl phthalate co-treated with monoisononylphthalate co-treated with the compound co-treated with mono-benzyl phthalate] affects the expression of RPS19 mRNA (PMID 39752319)
- [monoethyl phthalate co-treated with mono-(2-ethylhexyl)phthalate co-treated with monobutyl phthalate co-treated with monoisononylphthalate co-treated with the compound co-treated with mono-benzyl phthalate] affects the expression of RPS20 mRNA (PMID 39752319)
- [monoethyl phthalate co-treated with mono-(2-ethylhexyl)phthalate co-treated with monobutyl phthalate co-treated with monoisononylphthalate co-treated with the compound co-treated with mono-benzyl phthalate] affects the expression of S100B mRNA (PMID 39752319)
- [monoethyl phthalate co-treated with mono-(2-ethylhexyl)phthalate co-treated with monobutyl phthalate co-treated with monoisononylphthalate co-treated with the compound co-treated with mono-benzyl phthalate] affects the expression of SASS6 mRNA (PMID 39752319)
- [monoethyl phthalate co-treated with mono-(2-ethylhexyl)phthalate co-treated with monobutyl phthalate co-treated with monoisononylphthalate co-treated with the compound co-treated with mono-benzyl phthalate] affects the expression of SEC61B mRNA (PMID 39752319)
- [monoethyl phthalate co-treated with mono-(2-ethylhexyl)phthalate co-treated with monobutyl phthalate co-treated with monoisononylphthalate co-treated with the compound co-treated with mono-benzyl phthalate] affects the expression of SEC61G mRNA (PMID 39752319)
- [monoethyl phthalate co-treated with mono-(2-ethylhexyl)phthalate co-treated with monobutyl phthalate co-treated with monoisononylphthalate co-treated with the compound co-treated with mono-benzyl phthalate] affects the expression of SEMA3D mRNA (PMID 39752319)
- [monoethyl phthalate co-treated with mono-(2-ethylhexyl)phthalate co-treated with monobutyl phthalate co-treated with monoisononylphthalate co-treated with the compound co-treated with mono-benzyl phthalate] affects the expression of SEMA3G mRNA (PMID 39752319)
- [monoethyl phthalate co-treated with mono-(2-ethylhexyl)phthalate co-treated with monobutyl phthalate co-treated with monoisononylphthalate co-treated with the compound co-treated with mono-benzyl phthalate] affects the expression of SERPINE2 mRNA (PMID 39752319)
- [monoethyl phthalate co-treated with mono-(2-ethylhexyl)phthalate co-treated with monobutyl phthalate co-treated with monoisononylphthalate co-treated with the compound co-treated with mono-benzyl phthalate] affects the expression of SESN3 mRNA (PMID 39752319)
- [monoethyl phthalate co-treated with mono-(2-ethylhexyl)phthalate co-treated with monobutyl phthalate co-treated with monoisononylphthalate co-treated with the compound co-treated with mono-benzyl phthalate] affects the expression of SGO1 mRNA (PMID 39752319)
- [monoethyl phthalate co-treated with mono-(2-ethylhexyl)phthalate co-treated with monobutyl phthalate co-treated with monoisononylphthalate co-treated with the compound co-treated with mono-benzyl phthalate] affects the expression of SGO2A mRNA (PMID 39752319)
- [monoethyl phthalate co-treated with mono-(2-ethylhexyl)phthalate co-treated with monobutyl phthalate co-treated with monoisononylphthalate co-treated with the compound co-treated with mono-benzyl phthalate] affects the expression of SH3BGR mRNA (PMID 39752319)
- [monoethyl phthalate co-treated with mono-(2-ethylhexyl)phthalate co-treated with monobutyl phthalate co-treated with monoisononylphthalate co-treated with the compound co-treated with mono-benzyl phthalate] affects the expression of SH3BP5 mRNA (PMID 39752319)
- [monoethyl phthalate co-treated with mono-(2-ethylhexyl)phthalate co-treated with the compound co-treated with monoisononylphthalate co-treated with mono-benzyl phthalate] results in decreased expression of SKP2 mRNA (PMID 31884101)
- [monoethyl phthalate co-treated with mono-(2-ethylhexyl)phthalate co-treated with monobutyl phthalate co-treated with monoisononylphthalate co-treated with the compound co-treated with mono-benzyl phthalate] affects the expression of SLC12A7 mRNA (PMID 39752319)
- [monoethyl phthalate co-treated with mono-(2-ethylhexyl)phthalate co-treated with monobutyl phthalate co-treated with monoisononylphthalate co-treated with the compound co-treated with mono-benzyl phthalate] affects the expression of SLC30A4 mRNA (PMID 39752319)
- [monoethyl phthalate co-treated with mono-(2-ethylhexyl)phthalate co-treated with monobutyl phthalate co-treated with monoisononylphthalate co-treated with the compound co-treated with mono-benzyl phthalate] affects the expression of SLC38A5 mRNA (PMID 39752319)
- [monoethyl phthalate co-treated with mono-(2-ethylhexyl)phthalate co-treated with monobutyl phthalate co-treated with monoisononylphthalate co-treated with the compound co-treated with mono-benzyl phthalate] affects the expression of SLC5A4B mRNA (PMID 39752319)
- [monoethyl phthalate co-treated with mono-(2-ethylhexyl)phthalate co-treated with monobutyl phthalate co-treated with monoisononylphthalate co-treated with the compound co-treated with mono-benzyl phthalate] affects the expression of SLC6A6 mRNA (PMID 39752319)
- [monoethyl phthalate co-treated with mono-(2-ethylhexyl)phthalate co-treated with monobutyl phthalate co-treated with monoisononylphthalate co-treated with the compound co-treated with mono-benzyl phthalate] affects the expression of SLC7A8 mRNA (PMID 39752319)
- [monoethyl phthalate co-treated with mono-(2-ethylhexyl)phthalate co-treated with monobutyl phthalate co-treated with monoisononylphthalate co-treated with the compound co-treated with mono-benzyl phthalate] affects the expression of SMOC2 mRNA (PMID 39752319)
- [monoethyl phthalate co-treated with mono-(2-ethylhexyl)phthalate co-treated with monobutyl phthalate co-treated with monoisononylphthalate co-treated with the compound co-treated with mono-benzyl phthalate] affects the expression of SOBP mRNA (PMID 39752319)
- [monoethyl phthalate co-treated with mono-(2-ethylhexyl)phthalate co-treated with monobutyl phthalate co-treated with monoisononylphthalate co-treated with the compound co-treated with mono-benzyl phthalate] affects the expression of SOX4 mRNA (PMID 39752319)
- [monoethyl phthalate co-treated with mono-(2-ethylhexyl)phthalate co-treated with monobutyl phthalate co-treated with monoisononylphthalate co-treated with the compound co-treated with mono-benzyl phthalate] affects the expression of SPC25 mRNA (PMID 39752319)
- [monoethyl phthalate co-treated with mono-(2-ethylhexyl)phthalate co-treated with monobutyl phthalate co-treated with monoisononylphthalate co-treated with the compound co-treated with mono-benzyl phthalate] affects the expression of SRGAP3 mRNA (PMID 39752319)
- [monoethyl phthalate co-treated with mono-(2-ethylhexyl)phthalate co-treated with monobutyl phthalate co-treated with monoisononylphthalate co-treated with the compound co-treated with mono-benzyl phthalate] affects the expression of SRSF5 mRNA (PMID 39752319)
- [monoethyl phthalate co-treated with mono-(2-ethylhexyl)phthalate co-treated with monobutyl phthalate co-treated with monoisononylphthalate co-treated with the compound co-treated with mono-benzyl phthalate] affects the expression of SRSF6 mRNA (PMID 39752319)
- [monoethyl phthalate co-treated with mono-(2-ethylhexyl)phthalate co-treated with monobutyl phthalate co-treated with monoisononylphthalate co-treated with the compound co-treated with mono-benzyl phthalate] affects the expression of SSBP3 mRNA (PMID 39752319)
- [monoethyl phthalate co-treated with mono-(2-ethylhexyl)phthalate co-treated with monobutyl phthalate co-treated with monoisononylphthalate co-treated with the compound co-treated with mono-benzyl phthalate] results in increased expression of STAR mRNA (PMID 39150890)
- [monoethyl phthalate co-treated with mono-(2-ethylhexyl)phthalate co-treated with the compound co-treated with monoisononylphthalate co-treated with mono-benzyl phthalate] results in increased expression of STAR mRNA (PMID 31884101)
- [monoethyl phthalate co-treated with mono-(2-ethylhexyl)phthalate co-treated with monobutyl phthalate co-treated with monoisononylphthalate co-treated with the compound co-treated with mono-benzyl phthalate] affects the expression of STXBP6 mRNA (PMID 39752319)
- [monoethyl phthalate co-treated with mono-(2-ethylhexyl)phthalate co-treated with monobutyl phthalate co-treated with monoisononylphthalate co-treated with the compound co-treated with mono-benzyl phthalate] affects the expression of SULF2 mRNA (PMID 39752319)
- [monoethyl phthalate co-treated with mono-(2-ethylhexyl)phthalate co-treated with monobutyl phthalate co-treated with monoisononylphthalate co-treated with the compound co-treated with mono-benzyl phthalate] affects the expression of SYBU mRNA (PMID 39752319)
- [monoethyl phthalate co-treated with mono-(2-ethylhexyl)phthalate co-treated with monobutyl phthalate co-treated with monoisononylphthalate co-treated with the compound co-treated with mono-benzyl phthalate] affects the expression of TAC2 mRNA (PMID 39752319)
- [monoethyl phthalate co-treated with mono-(2-ethylhexyl)phthalate co-treated with monobutyl phthalate co-treated with monoisononylphthalate co-treated with the compound co-treated with mono-benzyl phthalate] affects the expression of TACC3 mRNA (PMID 39752319)
- [monoethyl phthalate co-treated with mono-(2-ethylhexyl)phthalate co-treated with monobutyl phthalate co-treated with monoisononylphthalate co-treated with the compound co-treated with mono-benzyl phthalate] affects the expression of TAFA4 mRNA (PMID 39752319)
- [monoethyl phthalate co-treated with mono-(2-ethylhexyl)phthalate co-treated with monobutyl phthalate co-treated with monoisononylphthalate co-treated with the compound co-treated with mono-benzyl phthalate] affects the expression of TEDC1 mRNA (PMID 39752319)
- [monoethyl phthalate co-treated with mono-(2-ethylhexyl)phthalate co-treated with monobutyl phthalate co-treated with monoisononylphthalate co-treated with the compound co-treated with mono-benzyl phthalate] affects the expression of THRB mRNA (PMID 39752319)
- [monoethyl phthalate co-treated with mono-(2-ethylhexyl)phthalate co-treated with monobutyl phthalate co-treated with monoisononylphthalate co-treated with the compound co-treated with mono-benzyl phthalate] affects the expression of TMED5 mRNA (PMID 39752319)
- [monoethyl phthalate co-treated with mono-(2-ethylhexyl)phthalate co-treated with monobutyl phthalate co-treated with monoisononylphthalate co-treated with the compound co-treated with mono-benzyl phthalate] affects the expression of TMEM171 mRNA (PMID 39752319)
- [monoethyl phthalate co-treated with mono-(2-ethylhexyl)phthalate co-treated with monobutyl phthalate co-treated with monoisononylphthalate co-treated with the compound co-treated with mono-benzyl phthalate] affects the expression of TMEM212 mRNA (PMID 39752319)
- [monoethyl phthalate co-treated with mono-(2-ethylhexyl)phthalate co-treated with monobutyl phthalate co-treated with monoisononylphthalate co-treated with the compound co-treated with mono-benzyl phthalate] affects the expression of TNFRSF9 mRNA (PMID 39752319)
- [monoethyl phthalate co-treated with mono-(2-ethylhexyl)phthalate co-treated with monobutyl phthalate co-treated with monoisononylphthalate co-treated with the compound co-treated with mono-benzyl phthalate] affects the expression of TNIK mRNA (PMID 39752319)
- [monoethyl phthalate co-treated with mono-(2-ethylhexyl)phthalate co-treated with monobutyl phthalate co-treated with monoisononylphthalate co-treated with the compound co-treated with mono-benzyl phthalate] affects the expression of TNS3 mRNA (PMID 39752319)
- [monoethyl phthalate co-treated with mono-(2-ethylhexyl)phthalate co-treated with monobutyl phthalate co-treated with monoisononylphthalate co-treated with the compound co-treated with mono-benzyl phthalate] affects the expression of TPST2 mRNA (PMID 39752319)
- [monoethyl phthalate co-treated with mono-(2-ethylhexyl)phthalate co-treated with monobutyl phthalate co-treated with monoisononylphthalate co-treated with the compound co-treated with mono-benzyl phthalate] affects the expression of TPX2 mRNA (PMID 39752319)
- [monoethyl phthalate co-treated with mono-(2-ethylhexyl)phthalate co-treated with monobutyl phthalate co-treated with monoisononylphthalate co-treated with the compound co-treated with mono-benzyl phthalate] affects the expression of TROAP mRNA (PMID 39752319)
- [monoethyl phthalate co-treated with mono-(2-ethylhexyl)phthalate co-treated with monobutyl phthalate co-treated with monoisononylphthalate co-treated with the compound co-treated with mono-benzyl phthalate] affects the expression of TSPAN18 mRNA (PMID 39752319)
- [monoethyl phthalate co-treated with mono-(2-ethylhexyl)phthalate co-treated with monobutyl phthalate co-treated with monoisononylphthalate co-treated with the compound co-treated with mono-benzyl phthalate] affects the expression of TTC39B mRNA (PMID 39752319)
- [monoethyl phthalate co-treated with mono-(2-ethylhexyl)phthalate co-treated with monobutyl phthalate co-treated with monoisononylphthalate co-treated with the compound co-treated with mono-benzyl phthalate] affects the expression of TWIST2 mRNA (PMID 39752319)
- [monoethyl phthalate co-treated with mono-(2-ethylhexyl)phthalate co-treated with monobutyl phthalate co-treated with monoisononylphthalate co-treated with the compound co-treated with mono-benzyl phthalate] affects the expression of UBASH3B mRNA (PMID 39752319)
- [monoethyl phthalate co-treated with mono-(2-ethylhexyl)phthalate co-treated with monobutyl phthalate co-treated with monoisononylphthalate co-treated with the compound co-treated with mono-benzyl phthalate] affects the expression of UBE2C mRNA (PMID 39752319)
- [monoethyl phthalate co-treated with mono-(2-ethylhexyl)phthalate co-treated with monobutyl phthalate co-treated with monoisononylphthalate co-treated with the compound co-treated with mono-benzyl phthalate] affects the expression of UBE2I mRNA (PMID 39752319)
- [monoethyl phthalate co-treated with mono-(2-ethylhexyl)phthalate co-treated with monobutyl phthalate co-treated with monoisononylphthalate co-treated with the compound co-treated with mono-benzyl phthalate] affects the expression of UBE2J1 mRNA (PMID 39752319)
- [monoethyl phthalate co-treated with mono-(2-ethylhexyl)phthalate co-treated with monobutyl phthalate co-treated with monoisononylphthalate co-treated with the compound co-treated with mono-benzyl phthalate] affects the expression of VEGFA mRNA (PMID 39752319)
- [monoethyl phthalate co-treated with mono-(2-ethylhexyl)phthalate co-treated with monobutyl phthalate co-treated with monoisononylphthalate co-treated with the compound co-treated with mono-benzyl phthalate] affects the expression of WNT10B mRNA (PMID 39752319)
- [monoethyl phthalate co-treated with mono-(2-ethylhexyl)phthalate co-treated with monobutyl phthalate co-treated with monoisononylphthalate co-treated with the compound co-treated with mono-benzyl phthalate] affects the expression of WNT4 mRNA (PMID 39752319)
- [monoethyl phthalate co-treated with mono-(2-ethylhexyl)phthalate co-treated with monobutyl phthalate co-treated with monoisononylphthalate co-treated with the compound co-treated with mono-benzyl phthalate] affects the expression of WNT5A mRNA (PMID 39752319)
- [monoethyl phthalate co-treated with mono-(2-ethylhexyl)phthalate co-treated with monobutyl phthalate co-treated with monoisononylphthalate co-treated with the compound co-treated with mono-benzyl phthalate] affects the expression of YBX1 mRNA (PMID 39752319)
- [monoethyl phthalate co-treated with mono-(2-ethylhexyl)phthalate co-treated with monobutyl phthalate co-treated with monoisononylphthalate co-treated with the compound co-treated with mono-benzyl phthalate] affects the expression of ZC3H12C mRNA (PMID 39752319)
- [monoethyl phthalate co-treated with mono-(2-ethylhexyl)phthalate co-treated with monobutyl phthalate co-treated with monoisononylphthalate co-treated with the compound co-treated with mono-benzyl phthalate] affects the expression of ZFP277 mRNA (PMID 39752319)
- [monoethyl phthalate co-treated with mono-(2-ethylhexyl)phthalate co-treated with monobutyl phthalate co-treated with monoisononylphthalate co-treated with the compound co-treated with mono-benzyl phthalate] affects the expression of ZFP322A mRNA (PMID 39752319)
- [monoethyl phthalate co-treated with mono-(2-ethylhexyl)phthalate co-treated with monobutyl phthalate co-treated with monoisononylphthalate co-treated with the compound co-treated with mono-benzyl phthalate] affects the expression of ZFP36 mRNA (PMID 39752319)
- [monoethyl phthalate co-treated with mono-(2-ethylhexyl)phthalate co-treated with monobutyl phthalate co-treated with monoisononylphthalate co-treated with the compound co-treated with mono-benzyl phthalate] affects the expression of ZPLD1 mRNA (PMID 39752319)

Effects on cell and tissue processes:
- [monoethyl phthalate co-treated with mono-(2-ethylhexyl)phthalate co-treated with the compound co-treated with monoisononylphthalate co-treated with mono-benzyl phthalate] results in increased androstenedione secretion, in Ovarian Follicle (PMID 31884101)
- [[monoethyl phthalate co-treated with mono-(2-ethylhexyl)phthalate co-treated with the compound co-treated with monoisononylphthalate co-treated with mono-benzyl phthalate] results in increased androstenedione secretion] which results in increased secretion of Androstenedione, in Ovarian Follicle (PMID 31884101)
- [monoethyl phthalate co-treated with mono-(2-ethylhexyl)phthalate co-treated with the compound co-treated with monoisononylphthalate co-treated with mono-benzyl phthalate] results in decreased antral ovarian follicle growth, in Ovarian Follicle (PMID 31884101)
- [monoethyl phthalate co-treated with mono-(2-ethylhexyl)phthalate co-treated with the compound co-treated with monoisononylphthalate co-treated with mono-benzyl phthalate] results in increased dehydroepiandrosterone secretion, in Ovarian Follicle (PMID 31884101)
- [[monoethyl phthalate co-treated with mono-(2-ethylhexyl)phthalate co-treated with the compound co-treated with monoisononylphthalate co-treated with mono-benzyl phthalate] results in increased dehydroepiandrosterone secretion] which results in increased secretion of Dehydroepiandrosterone, in Ovarian Follicle (PMID 31884101)
- [monoethyl phthalate co-treated with mono-(2-ethylhexyl)phthalate co-treated with the compound co-treated with monoisononylphthalate co-treated with mono-benzyl phthalate] results in increased estradiol secretion, in Ovarian Follicle (PMID 31884101)
- [[monoethyl phthalate co-treated with mono-(2-ethylhexyl)phthalate co-treated with the compound co-treated with monoisononylphthalate co-treated with mono-benzyl phthalate] results in increased estradiol secretion] which results in increased secretion of Estradiol, in Ovarian Follicle (PMID 31884101)
- [monoethyl phthalate co-treated with mono-(2-ethylhexyl)phthalate co-treated with monobutyl phthalate co-treated with monoisononylphthalate co-treated with the compound co-treated with mono-benzyl phthalate] affects granulosa cell differentiation, in Granulosa Cells (PMID 39752319)
- [monoethyl phthalate co-treated with mono-(2-ethylhexyl)phthalate co-treated with the compound co-treated with monoisononylphthalate co-treated with mono-benzyl phthalate] results in increased progesterone secretion, in Ovarian Follicle (PMID 31884101)
- [[monoethyl phthalate co-treated with mono-(2-ethylhexyl)phthalate co-treated with the compound co-treated with monoisononylphthalate co-treated with mono-benzyl phthalate] results in increased progesterone secretion] which results in increased secretion of Progesterone, in Ovarian Follicle (PMID 31884101)
- [monoethyl phthalate co-treated with mono-(2-ethylhexyl)phthalate co-treated with the compound co-treated with monoisononylphthalate co-treated with mono-benzyl phthalate] affects steroid hormone secretion, in Ovarian Follicle (PMID 31884101)
- [[monoethyl phthalate co-treated with mono-(2-ethylhexyl)phthalate co-treated with the compound co-treated with monoisononylphthalate co-treated with mono-benzyl phthalate] affects steroid hormone secretion] which results in increased secretion of Androstenedione, in Ovarian Follicle (PMID 31884101)
- [[monoethyl phthalate co-treated with mono-(2-ethylhexyl)phthalate co-treated with the compound co-treated with monoisononylphthalate co-treated with mono-benzyl phthalate] affects steroid hormone secretion] which results in increased secretion of Dehydroepiandrosterone, in Ovarian Follicle (PMID 31884101)
- [[monoethyl phthalate co-treated with mono-(2-ethylhexyl)phthalate co-treated with the compound co-treated with monoisononylphthalate co-treated with mono-benzyl phthalate] affects steroid hormone secretion] which results in increased secretion of Estradiol, in Ovarian Follicle (PMID 31884101)
- [[monoethyl phthalate co-treated with mono-(2-ethylhexyl)phthalate co-treated with the compound co-treated with monoisononylphthalate co-treated with mono-benzyl phthalate] affects steroid hormone secretion] which results in increased secretion of Pregnenolone, in Ovarian Follicle (PMID 31884101)
- [[monoethyl phthalate co-treated with mono-(2-ethylhexyl)phthalate co-treated with the compound co-treated with monoisononylphthalate co-treated with mono-benzyl phthalate] affects steroid hormone secretion] which results in increased secretion of Progesterone, in Ovarian Follicle (PMID 31884101)
- [[monoethyl phthalate co-treated with mono-(2-ethylhexyl)phthalate co-treated with the compound co-treated with monoisononylphthalate co-treated with mono-benzyl phthalate] affects steroid hormone secretion] which results in increased secretion of Testosterone, in Ovarian Follicle (PMID 31884101)
- [monoethyl phthalate co-treated with mono-(2-ethylhexyl)phthalate co-treated with the compound co-treated with monoisononylphthalate co-treated with mono-benzyl phthalate] results in increased testosterone secretion, in Ovarian Follicle (PMID 31884101)
- [[monoethyl phthalate co-treated with mono-(2-ethylhexyl)phthalate co-treated with the compound co-treated with monoisononylphthalate co-treated with mono-benzyl phthalate] results in increased testosterone secretion] which results in increased secretion of Testosterone, in Ovarian Follicle (PMID 31884101)

Compound: mono-isobutyl phthalate (MeSH C575690)
